CTP biosynthesis via salvage pathway in Shewanella baltica (strain OS223)

Class: Pyrimidine metabolism

Sub-pathway: CTP from cytidine
Step 1 of 3: Uridine kinase, gene udk (Sbal223_1888), UniProt B8E960, EC 2.7.1.48
  uridine + ATP = UMP + ADP + H(+) [RHEA:16825]
  cytidine + ATP = CMP + ADP + H(+) [RHEA:24674]
  Location: Cytoplasm
  Evidence for the pathway: by sequence model
